2-(2-(2-dimethylaminothiazol-5-yl)ethenyl)-6-(2-(fluoro)ethoxy)benzoxazole
Mus musculus, Comparative Toxicogenomics Database, MeSH C516779

2-(2-(2-dimethylaminothiazol-5-yl)ethenyl)-6-(2-(fluoro)ethoxy)benzoxazole binds to protein:
- App (PMID 17370645)
